adra2b (ZFIN:ZDB-GENE-021010-2)
Organism: Danio rerio
Type: Gene Ontology causal activity model

Annotated activities:
- adra2b has alpha-adrenergic receptor activity [sequence similarity: PMID 12949138]
- adra2b has alpha2-adrenergic receptor activity [direct assay: PMID 15655522]
- adra2b acts causally upstream of or within G protein-coupled receptor signaling pathway [sequence similarity: PMID 12949138]
Other statements:
- adra2b (located in plasma membrane) [sequence similarity: PMID 12949138]